a cis,cis-delta11,23-C42:2-[acp] (cpd28391) in ModelSEED biochemistry

formula C56H104N3O9PR2S, charge 0; SMILES *[NH2+][C@@H](COP(=O)([O-])OCC(C)(C)[C@@H](O)C(=O)NCCC(=O)NCCSC(=O)CCCCCCCCC/C=C\CCCCCCCCCC/C=C\CCCCCCCCCCCCCCCCCC)C(*)=O

Synonyms: cis-cis-D11-23-C42-2-ACPs

MetaCyc cis-cis-D11-23-C42-2-ACPs

Formed in:
- NADH + H+ + a trans-delta2-cis,cis-delta11,23-C42:3-[acp] <=> NAD + a cis,cis-delta11,23-C42:2-[acp] (rxn26585, EC 1.3.1.10)
Consumed in:
- Malonyl-acyl-carrierprotein- + a cis,cis-delta11,23-C42:2-[acp] <=> CO2 + Holo-ACP-Synthases + a cis,cis-delta13,25-3-oxo-C44:2-[acp] (rxn26622, EC 2.3.1.179)
- Malonyl-acyl-carrierprotein- + a cis,cis-delta11,23-C42:2-[acp] <=> CO2 + ACP + a cis,cis-delta13,25-3-oxo-C44:2-[acp] (rxn45347)